CLEC3B: innate immunity interactions
Curated in InnateDB. Organism: Homo sapiens.

- APP interacts with CLEC3B (physical association). protein array, PMID 21832049